Regulon: MET32 regulon
Species: Saccharomyces cerevisiae S288C
Database: Gene Ontology annotations (SGD)
Regulator gene: S000002661, Met32p

Targets (1):
- MET4 (S000005047), Met4p: target of DNA-binding transcription factor activity, RNA polymerase II-specific, physical interaction, PMID 9799240
